Organisms with evidence: Kalanchoe daigremontiana, Solanum lycopersicum, Bruguiera gymnorhiza, Rhizophora stylosa, Panax ginseng, Avena strigosa, Kandelia candel, Gentiana straminea, Medicago truncatula, Arabidopsis thaliana, Glycyrrhiza glabra, Catharanthus roseus, Betula platyphylla var. japonica, Adiantum capillus-veneris, Oryza sativa Japonica Group
Source: MetaCyc

Reaction steps:
1. (3S)-2,3-epoxy-2,3-dihydrosqualene => β-amyrin (EC 5.4.99.39)
   enzyme: β-amyrin synthase [Kalanchoe daigremontiana], encoded by TAS (E2IUA6), FRS (E2IUA8), GLS (E2IUA7)
   enzyme: β-amyrin synthase [Solanum lycopersicum], encoded by TTS1 (E7DN63), TTS2 (E7DN64)
   enzyme: β-amyrin synthase, gene not recorded
   enzyme: β-amyrin synthase [Bruguiera gymnorhiza], encoded by BgbAS (A8CDT2)
   enzyme: β-amyrin synthase [Rhizophora stylosa], encoded by RsM2 (A8C981), RsM1 (A8C980)
   enzyme: β-amyrin synthase [Panax ginseng], encoded by OSCPNY1 (O82140)
   enzyme: β-amyrin synthase [Avena strigosa], encoded by SAD1 (Q93WU1)
   enzyme: β-amyrin synthase [Kandelia candel], encoded by KcMS (Q05K37)
   enzyme: β-amyrin synthase [Gentiana straminea], encoded by AS1 (C1K2M2)
   enzyme: β-amyrin synthase [Medicago truncatula], encoded by bas1 (Q8GSL7)
   enzyme: beta-amyrin synthase [Arabidopsis thaliana], encoded by LUP1, LUP2
   enzyme: beta-amyrin synthase [Glycyrrhiza glabra], encoded by bAS1
   enzyme: beta-amyrin synthase [Catharanthus roseus], encoded by AS (I1Z9G0)
2. (3S)-2,3-epoxy-2,3-dihydrosqualene => taraxerol (EC 5.4.99.35)
   enzyme: taraxerol synthase [Kalanchoe daigremontiana], encoded by TAS (E2IUA6), GLS (E2IUA7), FRS (E2IUA8)
   enzyme: taraxeol synthase [Rhizophora stylosa], encoded by RsM2 (A8C981)
3. (3S)-2,3-epoxy-2,3-dihydrosqualene => lupeol (EC 5.4.99.41)
   enzyme: lupeol synthase [Rhizophora stylosa], encoded by RsM1 (A8C980), RsM2 (A8C981)
   enzyme: lupeol synthase, gene not recorded
   enzyme: lupeol synthase [Bruguiera gymnorhiza], encoded by BgLUS (A8CDT3)
   enzyme: lupeol synthase [Kandelia candel], encoded by KcMS (Q05K37)
   enzyme: lupeol synthase [Arabidopsis thaliana], encoded by LUP1, PEN6
   enzyme: lupeol synthase [Betula platyphylla], encoded by OSCBPW
4. (3S)-2,3-epoxy-2,3-dihydrosqualene => germanicol (EC 5.4.99.34)
   enzyme: germanicol synthase [Rhizophora stylosa], encoded by RsM1 (A8C980)
5. (3S)-2,3-epoxy-2,3-dihydrosqualene => cycloartenol (EC 5.4.99.8)
   enzyme: cycloartenol synthase [Avena strigosa], encoded by cs1 (Q941S0)
   enzyme: cycloartenol synthase [Adiantum capillus-veneris], encoded by ACX (A8R7G3)
   enzyme: cycloartenol synthase [Oryza sativa], encoded by LOC_Os02g04710 (Os02g0139700)
   enzyme: cycloartenol synthase [Kandelia candel], encoded by KcCAS (A7BJ36)
   enzyme: cycloartenol synthase [Arabidopsis thaliana], encoded by CAS1 (At2g07050)
   enzyme: cycloartenol synthase [Rhizophora stylosa], encoded by RcCAS (A7BJ35)
   enzyme: cycloartenol synthase [Panax ginseng], encoded by OSCPNX1 (O82139)
6. (3S)-2,3-epoxy-2,3-dihydrosqualene => α-amyrin (EC 5.4.99.40)
   enzyme: α-amyrin synthase [Kandelia candel], encoded by KcMS (Q05K37)
   enzyme: α-amyrin synthase, gene not recorded (protein multifunctional triterpene synthase)
   enzyme: α-amyrin synthase [Solanum lycopersicum], encoded by TTS2 (E7DN64)
   enzyme: alpha-amyrin synthase [Arabidopsis thaliana], encoded by LUP2, PEN6
   enzyme: alpha-amyrin synthase [Catharanthus roseus], encoded by AS (I1Z9G0)

Genes (27): TAS, TTS1, BgbAS, RsM2, OSCPNY1, FRS, SAD1, KcMS, GLS, AS1, bas1, TTS2, RsM1, LUP1, LUP2, bAS1, AS, BgLUS, OSCBPW, PEN6, cs1, ACX, LOC_Os02g04710, KcCAS, CAS1, RcCAS, OSCPNX1

The pathway described above is: mangrove triterpenoid biosynthesis

Identifier: PWY-6109
Synonyms: taraxerol biosynthesis; germanicol biosynthesis
Pathway class: Triterpenoid Biosynthesis
Linked pathways: (3S)-2,3-epoxy-2,3-dihydrosqualene -> epoxysqualene biosynthesis
Expected taxonomic range: Rhizophoraceae
Expected taxonomic range: Rhizophoraceae
